TNNI1 (Homo sapiens): relations recorded in Comparative Toxicogenomics Database
Gene-to-gene relations here were derived automatically, often by joining two papers through a shared chemical. They need not mean that one gene acts on the other.

TNNI1 has its expression controlled by PPARA [PMID 19710929].
TNNI1 is affected by CGP 52608 [PMID 28238834]; Delta(9)-tetrahydrocannabinol [PMID 29691375]; N-methyl-4-phenylpyridinium [PMID 24810058]; Resveratrol [PMID 23557933]; aflatoxin B1 [PMID 27153756]; benzo[a]pyrene [PMID 27901495]; bisphenol A [PMID 31601247, 37567409]; doxorubicin [PMID 29803840]; methylmercury chloride [PMID 34089799]; pirinixic acid [PMID 19710929]; sunitinib [PMID 31533062]; tebuconazole [PMID 30458266]; urethane [PMID 28818685]; valproic acid [PMID 25979313].
TNNI1 is in a complex with RORA.